Schematic overview of glycometabolism in F
Genome Sequencing Reveals the Complex Polysaccharide-Degrading Ability of Novel Deep-Sea Bacterium Flammeovirga pacifica WPAGA1. Boliang Gao, et al. Front Microbiol. 2017;8:600. PMC5385347, Figure 5

Schematic overview of glycometabolism in F. pacifica WPAGA1. Polysaccharide-degrading enzymes are secreted extracellularly and catalyze the degradation of complex polysaccharides to generate various monomeric sugars or oligosaccharides. These sugars are transported into the F. pacifica WPAGA1 cell and are utilized by complex glycometabolic pathways. The predicted pathway for D-galactose metabolism is depicted in red, cellulose metabolism in blue, starch metabolism in dark red, D-galacturonate metabolism in violet, D-ribose metabolism in aqua green, L-arabiose metabolism in green, L-rhamnose metabolism in light red, L-fucose metabolism in light blue and other sugar metabolic pathways in black. Dotted arrows denote corresponding enzymes that are not annotated; points signify monosaccharides or oligosaccharides. PRPP, 5′-phospho-alpha-D-ribose1-diphosphate.
